Regulation of expression and functional role of CD38
CD38/cADPR Signaling Pathway in Airway Disease: Regulatory Mechanisms. Deepak A. Deshpande, et al. Mediators Inflamm. 2018;2018:8942042. PMC5821947, F1

Regulation of expression and functional role of CD38. Bifunctional enzyme CD38 is expressed on a variety of immune and mesenchymal cells including on airway smooth muscle cells. In immune cells, CD38 serves as a cell surface marker and contributes to inflammatory response. CD38 via production of cADPR, a calcium elevating second messenger, contributes to smooth muscle contractility and airway hyperresponsiveness (right half). Regulating CD38 expression, its enzyme activity or cADPR levels in effector cells may lead to human pathologies. Inflammatory cytokines, hormones, and other inflammatory mediators regulate CD38 expression via activation of transcription factors such as NF-κB and AP-1 or via expression of specific microRNAs (left half). Overall, CD38 expression can be modulated at transcriptional level as well as posttranscriptionally by microRNAs.

Possible Homo sapiens genes, matched automatically to the figure's text: CD38, IL16, MIR708
